mmu-miR-27a-3p
Mus musculus, miRTarBase

Content: experimentally tested microRNA to target interactions; genes are those of the organism named

Repressed targets with strong evidence (28):
- Wnt3a (WNT family member 3A): Luciferase reporter assay, qRT-PCR; PMID 26006230
- Srm (spermidine synthase): GFP reporter assay, Immunocytochemistry, Microarray, qRT-PCR, Quantitative proteomic approach; PMID 19878148
- Bmp2 (bone morphogenetic protein 2): Microarray, qRT-PCR, Western blot; PMID 24218084
- Bbc3 (BCL2 binding component 3): Luciferase reporter assay; PMID 25057207
- Smad5 (SMAD family member 5): qRT-PCR, Western blot; PMID 25476774
- Il10 (interleukin 10): ELISALuciferase reporter assay, Microarray, qRT-PCR, Western blot (site AUUCACUGAGCUUCUCUGUGAAC, AUUCACUGAGCUUCUCAGAGUAC); PMID 24835395
- alp (alopecia, recessive): Microarray, qRT-PCR, Western blot; PMID 24218084
- Sp7 (Sp7 transcription factor 7): Luciferase reporter assay (site GCCCCAGCCAGAAAGCUGUGAAA, GCCCCAGCCAGAAAGACTACGa); PMID 27142530
- Odc1 (ornithine decarboxylase, structural 1): GFP reporter assay, Immunocytochemistry, Microarray, qRT-PCR, Quantitative proteomic approach, Western blot; PMID 19878148
- Smad9 (SMAD family member 9): Microarray, qRT-PCR, Western blot; PMID 24218084
- Runx1 (runt related transcription factor 1): Luciferase reporter assay, qRT-PCR, Western blot (site CCCGGAGGGAAACUGUGAAUGC, UGAUUUAGCAAUGCUGUGAAU); Luciferase reporter assay, qRT-PCR, Western blot, Northern blot, Reporter assay;Western blot; PMID 19114653, 19298589
- Pparg (peroxisome proliferator activated receptor gamma): Luciferase reporter assay, Western blot (site CACCUAAGAAAUUUACUGUGAAA, CACCUAAGAAAUUUACCUAUAAA); PMID 20060380
- Tcirg1 (T cell, immune regulator 1, ATPase, H+ transporting, lysosomal V0 protein A3): Microarray, qRT-PCR, Western blot; PMID 24218084
- Bmpr1a (bone morphogenetic protein receptor, type 1A): Microarray, qRT-PCR, Western blot; PMID 24218084
- Fbxw7 (F-box and WD-40 domain protein 7): Immunohistochemistry, Luciferase reporter assay, qRT-PCR, Western blot; PMID 22628407
- Runx2 (runt related transcription factor 2): Microarray, qRT-PCR, Western blot; PMID 24218084
- Serpini1 (serine (or cysteine) peptidase inhibitor, clade I, member 1): Luciferase reporter assay (site ACUGUGAA, CUGUGAA); PMID 27047334
- Cd28 (CD28 antigen): Luciferase reporter assay, Western blotting, qRT-PCR (site UGCUAGUCAUGAUACUGUGAA); PMID 35885926
- Lrpprc (leucine-rich PPR-motif containing): qRT-PCR, Luciferase reporter assay, Western blot; PMID 25519956
- Tox (thymocyte selection-associated high mobility group box): Luciferase reporter assay, Flow cytometry; PMID 31844658
- Bax (BCL2-associated X protein): Luciferase reporter assay; PMID 25057207
- Tlr4 (toll-like receptor 4): ELISA, Immunofluorescence, Luciferase reporter assay, Microarray, qRT-PCR, Western blot; PMID 25876455
- Mef2c (myocyte enhancer factor 2C): Luciferase reporter assay, Microarray, qRT-PCR, Western blot; PMID 27337099
- Pmaip1 (phorbol-12-myristate-13-acetate-induced protein 1): Luciferase reporter assay; PMID 25057207
- Foxo1 (forkhead box O1): qRT-PCR, Luciferase reporter assay, Western blot (site ACUGUGA); Luciferase reporter assay, qRT-PCR; PMID 25519956, 31526292
- Spp1 (secreted phosphoprotein 1): Microarray, qRT-PCR, Western blot; PMID 24218084
- Irf4 (interferon regulatory factor 4): Western blot; PMID 26540574
- Smad3 (SMAD family member 3): qRT-PCR, Luciferase reporter assay, Western blot (site ACUGUGA); ELISA, Luciferase reporter assay, Microarray, Western blotting; PMID 25519956, 31452017

Weak evidence from HITS-CLIP, PMID 21258322 (11):
Ccl9, Cxcr2, Mrpl35, Neurod6, Pcdhb5, Ranbp17, Rprd1a, Slco5a1, Tmem179, Trem1, Ttyh1

Weak evidence from HITS-CLIP, PMID 23142080 (3):
Cblb, Jph1, Sox11

Weak evidence from HITS-CLIP, PMID 23597149 (2):
- Lifr (LIF receptor alpha)
- Wars2 (tryptophanyl tRNA synthetase 2 (mitochondrial))

Weak evidence from HITS-CLIP, PMID 25083871 (5):
Csnk1e, Epha4, Lsm6, Ret, Zfp329
